A KEGG ortholog group

## Reactions catalysed
Ubiquinone + NADH + H+ + 4 H+ <=> Ubiquinol + NAD+ + 4 H+ (R11945)

## Pathways
Oxidative phosphorylation (map00190)
Metabolic pathways (map01100)
Thermogenesis (map04714)
Retrograde endocannabinoid signaling (map04723)
Non-alcoholic fatty liver disease (map04932)
Alzheimer disease (map05010)
Parkinson disease (map05012)
Amyotrophic lateral sclerosis (map05014)
Huntington disease (map05016)
Prion disease (map05020)
Pathways of neurodegeneration - multiple diseases (map05022)
Chemical carcinogenesis - reactive oxygen species (map05208)
Diabetic cardiomyopathy (map05415)

## Modules
NADH dehydrogenase (ubiquinone) Fe-S protein/flavoprotein complex, mitochondria (M00143)

## Diseases
Mitochondrial complex I deficiency (H00473)
Autosomal recessive Leber-like hereditary optic neuropathy (H02952)

## Functional classification
Enzymes > 7. Translocases > 7.1  Catalysing the translocation of protons > 7.1.1  Linked to oxidoreductase reactions > 7.1.1.2  NADH:ubiquinone reductase (H+-translocating)

This ortholog is NADH dehydrogenase (ubiquinone) Fe-S protein 2.
KEGG ortholog K03935
Symbol: NDUFS2
EC: 7.1.1.2

## Genes in model organisms
Homo sapiens (human): NDUFS2
Mus musculus (house mouse): Ndufs2
Drosophila melanogaster (fruit fly): ND-49L, ND-49
Caenorhabditis elegans (nematode): gas-1, nduf-2.2
Arabidopsis thaliana (thale cress): nad7
Rattus norvegicus (rat): Ndufs2
Danio rerio (zebrafish): ndufs2, zgc:123301
Oryza sativa japonica (Japanese rice): nad7

## Cross-references
GO: 0008137
TC: 3.D.1.6

## References
Loeffen J et al. cDNA sequence and chromosomal localization of the remaining three human nuclear encoded iron sulphur protein (IP) subunits of complex I: the human IP fraction is completed. Biochem Biophys Res Commun 247:751-8 (1998) PMID:9647766
